Organism: Homo sapiens
Source: CORUM
Cell line: HeLa cells
Purification: affinity chromatography technology; coimmunoprecipitation; blue native page; electrophoretic mobility shift assay
Reference: PMID 8710870

Subunits (9):
- MED1 (mediator complex subunit 1): Mediator of RNA polymerase II transcription subunit 1
- MED12 (mediator complex subunit 12): Mediator of RNA polymerase II transcription subunit 12
- MED14 (mediator complex subunit 14): Mediator of RNA polymerase II transcription subunit 14
- MED16 (mediator complex subunit 16): Mediator of RNA polymerase II transcription subunit 16
- MED17 (mediator complex subunit 17): Mediator of RNA polymerase II transcription subunit 17
- MED24 (mediator complex subunit 24): Mediator of RNA polymerase II transcription subunit 24
- MED25 (mediator complex subunit 25): Mediator of RNA polymerase II transcription subunit 25
- THRA (thyroid hormone receptor alpha): Thyroid hormone receptor alpha
- THRAP3 (thyroid hormone receptor associated protein 3): Thyroid hormone receptor-associated protein 3

Complex: THRA-TRAP complex
Inan in vitro system reconstituted with general initiation factors and cofactors, the "liganded" thyroid hormone receptor (THRA)-TRAP complex activates transcription from a promoter template containing T3-response elements. At the time of annotation, TRAP93 could not be found in the Uniprot database.
Synonyms: thyroid hormone receptor-associated protein complex
Functions: nucleus; hormone-mediated signaling pathway; signaling; signaling receptor regulator activity; positive regulation of DNA-templated transcription; cellular response to thyroid hormone stimulus
Drugs: Using gene expression experiments in Namalwa cells, it was shown that liothyronine (T3) enhances the transactivation activity of the THRA-TRAP complex (PMID: 8710870).
